Curated chemical-gene interactions, Comparative Toxicogenomics Database
Organism: Homo sapiens

The compound results in decreased expression of mRNA:
- AKT1, BCL2, BIRC5, CARD10, CARD14, CD83, CXCL2, ENPP2, IL2RA, IRAK1, IRAK1BP1, LTBR, MAP3K1, MAP3K14, MAP3K7, MYC, MYD88, NFKB1, NKIRAS2, RELB, STAT1, TAB1, TBK1, TLR2, TLR3, TLR6, TNFRSF11A, TNFRSF1A, TNFSF15, TRADD, TRAF2, TRAF3, VCAM1, ZNF675 (PMID 28089782)

The compound affects the expression of mRNA:
- BCL10, BCL3, CCL20, CD40, CREB1, CSF3, CXCL1, CXCL8, EDARADD, FADD, ICAM1, IER3, IKBKB, IKBKG, IRAK2, NFKB2, NFKBIA, NFKBIB, NFKBIE, NKIRAS1, PTAFR, REL, RELA, TLR4, TLR9, TNF, TNFAIP3, TNFRSF10B, TRAF4 (PMID 28089782)

The compound results in increased expression of mRNA:
- BTRC, CCL3, CCL5, CREBBP, CSF1, CYP1A1, HSPA6, IL12A, IL1B, IL1R1, IL2, IL5, IL6, MALT1, NOS2, NQO1, PTGES, PTGS2, RIPK1, SELE, TLR1, TNFRSF10A, TNFSF11, TRAF5 (PMID 28089782)

The compound results in increased expression of protein:
- CXCL8, HMGB1 (PMID 28089782)

Interactions in context:
- CYP1A1 protein results in increased oxidation of the compound (PMID 15828049)
- CYP1A2 protein results in increased oxidation of the compound (PMID 15828049)
- CYP2A6 protein results in increased oxidation of the compound (PMID 15828049)
- CYP2B6 protein results in increased oxidation of the compound (PMID 15828049)
- CYP2D6 protein results in increased oxidation of the compound (PMID 15828049)
- CYP2E1 protein results in increased oxidation of the compound (PMID 15828049)
- CYP3A4 protein results in increased oxidation of the compound (PMID 15828049)
- [MPO protein co-treated with Hydrogen Peroxide co-treated with 5,5-dimethyl-1-pyrroline-1-oxide] results in increased metabolism of the compound (PMID 20199096)
- [[MPO protein co-treated with Hydrogen Peroxide co-treated with 5,5-dimethyl-1-pyrroline-1-oxide] results in increased metabolism of the compound] which results in increased expression of MPO protein modified form (PMID 20199096)
- NAT1 protein results in increased activity of the compound (PMID 15450435)
- NAT2 protein results in increased activity of the compound (PMID 15450435)

Effects on cell and tissue processes:
- the compound results in decreased positive regulation of ATP biosynthetic process, in Hep G2 Cells (PMID 28089782)
- the compound results in decreased positive regulation of ATP biosynthetic process, in Hepatocytes, Cell Line, Tumor (PMID 28089782)
- the compound results in increased positive regulation of cell death, in Hep G2 Cells (PMID 28089782)
- the compound results in increased positive regulation of cell death, in Hepatocytes, Cell Line, Tumor (PMID 28089782)
- the compound results in increased positive regulation of cell death, in Monocytes, Cell Line, Tumor (PMID 28089782)
- the compound results in decreased positive regulation of I-kappaB kinase/NF-kappaB signaling, in Hep G2 Cells (PMID 28089782)
- the compound results in increased positive regulation of I-kappaB kinase/NF-kappaB signaling, in Hepatocytes, Cell Line, Tumor (PMID 28089782)
- the compound results in decreased positive regulation of mitochondrial membrane potential, in Hep G2 Cells (PMID 28089782)
- the compound results in decreased positive regulation of mitochondrial membrane potential, in Hepatocytes, Cell Line, Tumor (PMID 28089782)
- the compound results in increased positive regulation of reactive oxygen species biosynthetic process, in Hep G2 Cells (PMID 28089782)
- the compound results in increased positive regulation of reactive oxygen species biosynthetic process, in Hepatocytes, Cell Line, Tumor (PMID 28089782)

Compound: 2-anisidine (MeSH C003898)
